Regulon: MerR regulon
Species: Pseudomonas stutzeri A1501
Database: RegPrecise 3
Biological process: Mercury resistance
Effector: Mercury ion, (Hg2+)
Regulator family: MerR
Regulator locus tag: PST_3431
Regulog: MerR - Pseudomonadaceae
Regulator type: Transcription factor
Regulation mode: activator
Size: 2 genes in 1 operons
Method: comparative genomics reconstruction; positions are relative to the first gene's start codon

Regulated operons:
Operon merT-merP
  Site: ATTCCGTACTTTGGTACGGAGT at -61 (score 6.8)
  merT (PST_3432): Mercury uptake inner membane protein
  merP (PST_3433): Periplasmic mercury(+2) binding protein
